Reaction: (S)-2-benzoylsuccinyl-CoA (MNXM1370285) + a reduced two electron carrier (MNXM36) = (2S)-[(R)-hydroxy(phenyl)methyl]succinyl-CoA (MNXM734594) + Acceptor (MNXM8975)
Not balanced or not checked.
Compounds:
- (S)-2-benzoylsuccinyl-CoA (MNXM1370285; chebi:189060), C32H39N7O20P3S, charge -5, SMILES CC(C)(COP(=O)([O-])OP(=O)([O-])OC[C@H]1O[C@@H](N2C=NC3=C2N=CN=C3N)[C@H](O)[C@@H]1OP(=O)([O-])[O-])[C@@H](O)C(=O)NCCC(=O)NCCSC(=O)[C@@H](CC(=O)[O-])C(=O)C1=CC=CC=C1
- a reduced two electron carrier (MNXM36; metacycM:Donor-H2), H4*, charge 0, SMILES [H][*]([H])([H])[H]
- (2S)-[(R)-hydroxy(phenyl)methyl]succinyl-CoA (MNXM734594; chebi:189059), C32H41N7O20P3S, charge -5, SMILES CC(C)(COP(=O)([O-])OP(=O)([O-])OC[C@H]1O[C@@H](N2C=NC3=C2N=CN=C3N)[C@H](O)[C@@H]1OP(=O)([O-])[O-])[C@@H](O)C(=O)NCCC(=O)NCCSC(=O)[C@@H](CC(=O)[O-])[C@@H](O)C1=CC=CC=C1
- Acceptor (MNXM8975; keggC:C00028)

The same reaction in each source database:
- ModelSEED: (Hydroxymethylphenyl)succinyl-CoA + Acceptor = Benzoylsuccinyl-CoA + Donor-H2

Names: RXN-905.c

Source identifiers: ModelSEED rxn25328
MetaNetX MNXR177384
